LINC01896 (Homo sapiens): relations recorded in Comparative Toxicogenomics Database

LINC01896 is affected by methylmercury chloride [PMID 28001369]; valproic acid [PMID 28001369].